Organism: Streptococcus pneumoniae (strain CGSP14)

Sub-pathway: carbamoyl phosphate from L-arginine
Step 1 of 2: Arginine deiminase, gene arcA (SPCG_2118), UniProt B2ING9, EC 3.5.3.6
  L-arginine + H2O = L-citrulline + NH4(+) [RHEA:19597]
  Location: Cytoplasm
  Evidence for the pathway: by sequence model
Step 2 of 2: Ornithine carbamoyltransferase, gene arcB (SPCG_2119), UniProt B2INH0, EC 2.1.3.3
  carbamoyl phosphate + L-ornithine = L-citrulline + phosphate + H(+) [RHEA:19513]
  Location: Cytoplasm
  Function: Reversibly catalyzes the transfer of the carbamoyl group from carbamoyl phosphate (CP) to the N(epsilon) atom of ornithine (ORN) to produce L-citrulline.
  Evidence for the pathway: by sequence model

Pathway: L-arginine degradation via ADI pathway (amino-acid degradation) in Streptococcus pneumoniae (strain CGSP14).
